Mycobacterium marinum antagonistically induces an autophagic response while repressing the autophagic flux in a TORC1- and ESX-1-dependent manner
Mycobacterium marinum antagonistically induces an autophagic response while repressing the autophagic flux in a TORC1- and ESX-1-dependent manner. Elena Cardenal-Muñoz, et al. PLoS Pathog. 2017 Apr;13(4):e1006344. PMC5407849, Fig 8

Early after engulfment, M. marinum damages the membrane of its MCV in an ESX-1-dependent manner. Membrane perforations might block lysosome fusion and, consequently, autophagic flux. In addition, ESX-1 inhibits TORC1 activity early during infection (1.5 hpi), presumably through a nutrient-sensing pathway as described for other bacteria [–]. Downregulation of TORC1, which is always bound to the wt MCV membrane, induces the formation of autophagosomes that somehow repair the membrane damages and provide the MCV with cytoplasmic material. TORC1 re-activation at 7 hpi leads to the decrease in autophagosome formation and recruitment to the MCV, and enhances the blockade of the autophagic flux, which generates proto-lysosomal tubules (ALR). The block in autophagic flux prevents bacteria killing in autolysosomes and degradation of membranes and cytoplasmic material delivered to the MCV via the recruited autophagosomes.

Candidate Homo sapiens genes, from OCR of the figure and alias matching: CRTC1, ESX1, GABARAPL2
